5alpha-Androstane-2alpha-methyl-17beta-ol
KEGG compound C15316

Properties:
- Formula: C20H34O
- Exact mass: 290.2610
- Mol weight: 290.48

Cross-references:
- PubChem: 17396313
- NIKKAJI: J2.793.850G
